Biosynthesis of Oxopyrrolidine A, Oxopyrrolidine B in Penicillium oxalicum MEFC104

Organism: Penicillium oxalicum MEFC104 (NCBI taxon 69781)
Biosynthetic class: NRPS, Type I; PKS, Type I
Locus: ON756038, positions 1-11982. Evidence linking the locus to the compound: Knock-out studies [doi:10.3390/md20080523]
Annotation: completeness unknown, quality high, entry pending.

Individual entries for each gene. Contact authors to upload whole locus or use another strain

Compounds
- Oxopyrrolidine A: C24H29NO5, 411.2046 Da; SMILES CC(/C=C/C=C(\C)C(O)=C1C(=O)N[C@@H](CC2=CC=C(O)C=C2)C1=O)=C\[C@@H](C)[C@H](C)O; bioactivity: antibacterial; structure evidence: NMR [doi:10.3390/md20080523]; database ids npatlas:NPA035735
- Oxopyrrolidine B: C24H29NO5, 411.2046 Da; SMILES CC(/C=C/C=C(\C)C(O)=C1C(=O)N[C@@H](CC2=CC=C(O)C=C2)C1=O)=C\[C@H](C)[C@@H](C)O; bioactivity: antibacterial; structure evidence: NMR [doi:10.3390/md20080523]; database ids npatlas:NPA035736

Genes, in cluster order
- opdA (UWX37274.1): OpdA. predicted role: biosynthetic; domain order PKS_KS(Iterative-KS) - PKS_AT - PKS_DH - cMT - PKS_KR - PKS_PP - Condensation_LCL - AMP-binding - PP-binding - TD

References: doi:10.3390/md20080523